Glucose-6-phosphatase (Aldose 1-epimerase, Solyc02g087800.2, UniProt K4BBT6)

Organism: not recorded

Reactions catalysed:
Glucose 1-phosphate + Water => D-Glucose + Phosphate

Function:
Converts alpha-aldose to the beta-anomer.